Ortholog: arachidonate 5-lipoxygenase-activating protein
KEGG ortholog K20735
Symbol: ALOX5AP, FLAP

## Pathways
- Fc epsilon RI signaling pathway (map04664)

## Genes in model organisms
- Homo sapiens (human): ALOX5AP
- Mus musculus (house mouse): Alox5ap
- Rattus norvegicus (rat): Alox5ap
- Danio rerio (zebrafish): alox5ap

## Cross-references
- GO: 0050544

## References
- Dixon RA et al. Requirement of a 5-lipoxygenase-activating protein for leukotriene synthesis. Nature 343:282-4 (1990) PMID:2300173
